Organism: Paraburkholderia phytofirmans (strain DSM 17436 / LMG 22146 / PsJN) (Burkholderia phytofirmans)

Sub-pathway: L-glutamate and succinate from L-arginine
Step 2 of 5: N-succinylarginine dihydrolase, gene astB (Bphyt_1562), UniProt B2T314, EC 3.5.3.23
  N(2)-succinyl-L-arginine + 2 H2O + 2 H(+) = N(2)-succinyl-L-ornithine + 2 NH4(+) + CO2 [RHEA:19533]
  Function: Catalyzes the hydrolysis of N(2)-succinylarginine into N(2)-succinylornithine, ammonia and CO(2).
  Evidence for the pathway: by sequence model

Pathway: L-arginine degradation via AST pathway (amino-acid degradation) in Paraburkholderia phytofirmans (strain DSM 17436 / LMG 22146 / PsJN) (Burkholderia phytofirmans).
